MNXR111105: 6-deoxotyphasterol,NADPH:oxygen oxidoreductase (2alpha-hydroxylating)

Reaction: H(+) + 6-Deoxotyphasterol + O2 + NADPH = NADP(+) + 6-Deoxocastasterone + H2O
Mass and charge balanced.
Compounds:
- H(+) (MNXM1; mnx:PROTON), H, charge 1, SMILES [H+]
- 6-Deoxotyphasterol (MNXM732429; keggC:C15801), C28H50O3, charge 0, SMILES CC(C)[C@H](C)[C@@H](O)[C@H](O)[C@@H](C)[C@H]1CCC2[C@@H]3CC[C@H]4C[C@H](O)CC[C@]4(C)[C@H]3CC[C@@]21C
- O2 (MNXM735438; chebi:15379), O2, charge 0, SMILES O=O
- NADPH (MNXM738702; chebi:57783), C21H26N7O17P3, charge -4, SMILES NC(=O)C1=CN([C@@H]2O[C@H](COP(=O)([O-])OP(=O)([O-])OC[C@H]3O[C@@H](N4C=NC5=C4N=CN=C5N)[C@H](OP(=O)([O-])[O-])[C@@H]3O)[C@@H](O)[C@H]2O)C=CC1
- NADP(+) (MNXM5; chebi:58349), C21H25N7O17P3, charge -3, SMILES NC(=O)C1=CC=C[N+]([C@@H]2O[C@H](COP(=O)([O-])OP(=O)([O-])OC[C@H]3O[C@@H](N4C=NC5=C4N=CN=C5N)[C@H](OP(=O)([O-])[O-])[C@@H]3O)[C@@H](O)[C@H]2O)=C1
- 6-Deoxocastasterone (MNXM735211; keggC:C15802), C28H50O4, charge 0, SMILES CC(C)[C@H](C)[C@@H](O)[C@H](O)[C@@H](C)[C@H]1CCC2[C@@H]3CC[C@H]4C[C@H](O)[C@H](O)C[C@]4(C)[C@H]3CC[C@@]21C
- H2O (WATER; mnx:WATER), H2O, charge 0, SMILES [H]O[H]
EC numbers: 1.14.-.-

The same reaction in each source database:
- KEGG R07474 (6-deoxotyphasterol,NADPH:oxygen oxidoreductase (2alpha-hydroxylating)): 6-Deoxotyphasterol + NADPH + H+ + Oxygen <=> 6-Deoxocastasterone + NADP+ + H2O
